LPS lipid A biosynthesis in Clostridium acetobutylicum (strain ATCC 824 / DSM 792 / JCM 1419 / IAM 19013 / LMG 5710 / NBRC 13948 / NRRL B-527 / VKM B-1787 / 2291 / W)

Class: Bacterial outer membrane biogenesis

Member: Bifunctional protein GlmU, gene glmU (CA_C3222), UniProt Q97E92, EC 2.7.7.23, 2.3.1.157
  alpha-D-glucosamine 1-phosphate + acetyl-CoA = N-acetyl-alpha-D-glucosamine 1-phosphate + CoA + H(+) [RHEA:13725]
  N-acetyl-alpha-D-glucosamine 1-phosphate + UTP + H(+) = UDP-N-acetyl-alpha-D-glucosamine + diphosphate [RHEA:13509]
  Cofactors: Mg(2+)
  Location: Cytoplasm
  Function: Catalyzes the last two sequential reactions in the de novo biosynthetic pathway for UDP-N-acetylglucosamine (UDP-GlcNAc). The C-terminal domain catalyzes the transfer of acetyl group from acetyl coenzyme A to glucosamine-1-phosphate (GlcN-1-P) to produce N-acetylglucosamine-1-phosphate (GlcNAc-1-P), which is converted into UDP-GlcNAc by the transfer of uridine 5-monophosphate (from uridine 5-triphosphate), a reaction catalyzed by the N-terminal domain.
  Evidence for the pathway: by sequence model
